# Darunavir Predicted Metabolism Pathway (PW176197)

Organism: Homo sapiens
Category: Metabolic

## Description
Metabolites of Darunavir are predicted with biotransformer.

## Proteins
Cytochrome P450 3A4 (CYP3A4, P08684)

## Compounds and other labels in the diagram
Darunavir; Liver

## References
PMID 35536252